Lodoxamide (INN)
KEGG drug D08139
Also called: Alomide (TN)

Properties
  Formula: C11H6ClN3O6
  Exact mass: 310.9945
  Mol weight: 311.63

Efficacy
  Antiallergic, Antiasthmatic

Classification
  Anatomical Therapeutic Chemical (ATC) classification > S SENSORY ORGANS > S01 OPHTHALMOLOGICALS > S01G DECONGESTANTS AND ANTIALLERGICS > S01GX Other antiallergics > S01GX05 Lodoxamide

Comment
  ATC code: S01GX05
  Chemical structure group: DG01143

Cross-references
  CAS: 53882-12-5
  PubChem: 96024829
  PDB-CCD: WYB[PDBj]
  LigandBox: D08139
  NIKKAJI: J10.842A
